Category: Intermediate filaments;Nucleoplasm
Organism: Homo sapiens
Source: HPA subcellular, additional location

Members (4):
1. MDN1, NDOR1, OTUD3, ZNF880